MNXR199988: reaction in the MetaNetX namespace

Reaction: peniprequinolone (MNXM1373507) + Acceptor (MNXM8975) = yaequinolone E (MNXM1378075) + a reduced two electron carrier (MNXM36)
Not balanced or not checked.
Compounds:
- peniprequinolone (MNXM1373507; chebi:181572), C22H25NO5, charge 0, SMILES COC1=CC=C([C@@]2(O)C3=C(C=CC(CC=C(C)C)=C3O)NC(=O)[C@@H]2OC)C=C1
- Acceptor (MNXM8975; keggC:C00028)
- yaequinolone E (MNXM1378075; chebi:193077), C22H23NO5, charge 0, SMILES C=C(C)/C=C/C1=C(O)C2=C(C=C1)NC(=O)[C@H](OC)[C@@]2(O)C1=CC=C(OC)C=C1
- a reduced two electron carrier (MNXM36; metacycM:Donor-H2), H4*, charge 0, SMILES [H][*]([H])([H])[H]

The same reaction in each source database:
- MetaCyc RXN-23345: peniprequinolone + an oxidized electron carrier => yaequinolone E + a reduced two electron carrier
